Possible Homo sapiens genes, matched automatically to the figure's text: GPX4, ACSL4, HMGB1, SIRT1, HMOX1

Caption: The regulation of the gut microbiome on ferroptosis in kidney degenerative diseases. The gut metabolite butyrate plays a protective role in kidney degenerative diseases by promoting NRF2 signaling pathways while inhibiting the effects of SDF-1 on lipid peroxidation. In contrast, TMAO activates the PI3K–Akt and HMGB1–SIRT1 pathways to promote lipid peroxidation and iron overload, respectively. Notably, several drugs and compounds, including dapagliflozin, diphenyl diselenide, astragaloside IV, and daphnetin, alleviate kidney degenerative diseases by modulating the gut microbiome's influence on ferroptosis. Created in https://BioRender.com
Paper: Interactions between the gut microbiome and ferroptosis in degenerative diseases: Novel mechanisms and potential therapeutic strategies. Yue Chen, et al. Acta Pharm Sin B. 2026 May;16(5). PMC13198246, F4
Pathway figure: Regulation of the gut microbiome on ferroptosis in kidney degenerative diseases
